Cancer Cell Metabolism and the Modulating Effects of Nitric Oxide
Cancer Cell Metabolism and the Modulating Effects of Nitric Oxide. Ching-Fang Chang, et al. Free Radic Biol Med. ;79:324-336. PMC5275750, Figure 1.3

Many cancers have increased glycolysis for ATP production and amino acid synthesis, and elevated metabolic flux to pentose phosphate pathway (PPP) for NADPH production and nucleotide synthesis. Pyruvate is converted to lactate for NAD+ regeneration to maintain glycolytic flux. Many cancers also rely on glutamine metabolism which replenishes the TCA cycle intermediates and further leads to NADPH production and fatty acid synthesis. Reductive carboxylation allows the use of glutamine for fatty acid synthesis and other metabolic needs even in the presence of hypoxia or mitochondrial dysfunction.
